One subsystem of Curated model of A. baumannii ATCC 19606 (BioModels MODEL2406250008), a genome-scale metabolic model of Acinetobacter baumannii ATCC 19606 = CIP 70.34 = JCM 6841: 1 reaction and 8 genes.

reaction | equation | compartment | EC | gene rule | PMID
synthesis of octadecenoyl-[acyl-carrier protein] | Acetyl-[acyl-carrier protein] + 8 Malonyl-[acyl-carrier protein] + 15 NADPH => 15 NADP+ + Oleoyl-[acyl-carrier protein] + 8 CO2 + 8 Acyl-carrier protein | cytoplasm | 1.1.1.100, 1.3.1.9, 2.3.1.41, 2.3.1.180, 4.2.1.- | PROKKA_03462 and PROKKA_00604 and (PROKKA_03267 or PROKKA_02588 or PROKKA_02772 or PROKKA_00377) and PROKKA_00091 and PROKKA_02657 | -

Genes: PROKKA_03462, PROKKA_00604, PROKKA_03267, PROKKA_02588, PROKKA_02772, PROKKA_00377, PROKKA_00091, PROKKA_02657

Subsystem: Fatty acid biosynthesis (octadecenoic acid; c18:1)